Pathway figure: L-cysteine metabolism
Paper: Multidirectional Changes in Parameters Related to Sulfur Metabolism in Frog Tissues Exposed to Heavy Metal-Related Stress. Marta Kaczor-Kamińska, et al. Biomolecules. 2020 Apr;10(4):574. PMC7226484, F2
Possible Homo sapiens genes, matched automatically to the figure's text: CTH, TST, SUOX, MT-TA

Caption: L-cysteine metabolism. Green color—the non-oxidative pathway of L-cysteine (Cys-S-S-S-Cys-thiocystine; Cys-S-S-Cys-cystine; Cys-S-SH-thiocysteine), blue color—the L-cysteine dioxygenase-initiated oxygen transformation pathway, gray color—the thiosulfate cycle that can produce hydrogen sulfide, brown color—other biologically important compounds for which the cysteine serves as a precursor, sulfane sulfur is marked in red (modified according to []). Proteins abbreviations: cystathionine dioxygenase (CDO), cysteinesulfinate decarboxylase (CSD); cystathionine γ-lyase (CTH); persulfide dioxygenase (ETHE1); aspartate aminotransferase (GOT); sulfide quinone reductase-like protein (SQRDL); sulfite oxidase (SUOX); thioredoxin (Trx); rhodanese (TST).
